B3-adrenergic signaling pathway that promotes thermogenesis in adipocytes
Signaling Pathways Regulating Thermogenesis. Chihiro Tabuchi, et al. Front Endocrinol (Lausanne). 2021;12:595020. PMC8034539, F1

Schematic model of β3-adrenergic signaling pathway that promotes thermogenesis in adipocytes. Cold stimulates CNS/SNS to secrete NE that binds β3-AR, which then activates AC producing cAMP. cAMP in turn activates PKA that has a variety of downstream targets, including transcription factors to upregulate thermogenic gene expression. See text for details. AC, adenylate cyclase; ATF2, activating transcription factor 2; β3-AR, β3-adrenergic receptor; CNS, central nervous system; CREB, cAMP response-element binding protein; ETC, electron transport chain; FFA, free fatty acid; IRF4, interferon regulatory factor 4; NE, norepinephrine; NRF1, nuclear respiratory factor 1; PGC1α, peroxisome proliferator activated receptor γ coactivator α; PKA, protein kinase A; PPARγ, peroxisome proliferator activated receptor γ; SNS sympathetic nervous system; TCA, tricarboxylic acid; TFAM, mitochondrial transcription factor A; UCP1, uncoupling protein 1; ZC3H10, zinc finger CCCH-type containing 10; ZFP516, zinc finger protein 516.

Automatic matches of the figure's words to Homo sapiens gene names (unchecked): UCP1, TFAM, IRF4, NRF1
Automatic matches of the figure's words to Mus musculus gene names (unchecked): ac, Ucp1, Tfam, Atf2, Zfp516, Irf4, Nrf1
